Cofactor and Prosthetic Group Biosynthesis -B1 in an organism that the file does not name
Subsystem of OptFlux repository model iAK692, a genome-scale metabolic model of an organism that the file does not name. It holds 3 reactions and 4 genes.

- 5-aminoimidazole ribonucleotide + S-adenosyl-L-methionine → hydroxymethylpyrimidine-phosphate + L-methionine + 5'-deoxyadenosine in the cytosol. SP0243, encoded by SPLC1_S190170.
- L-tyrosine + 1-deoxy-D-xylulose 5-phosphate → 4-methyl-5-(beta-hydroxyethyl)thiazole-phosphate + 4-hydroxybenzyl alcohol + CO2 in the cytosol. SP0244, encoded by SPLC1_S130040 and SPLC1_S230720.
- 4-methyl-5-(beta-hydroxyethyl)thiazole-phosphate + 4-amino-5-hydroxymethyl-2-methylpyrimidine-pyrophosphate + H+ → thiamine-phosphate + diphosphate in the cytosol. SP0245 (EC 2.5.1.3), encoded by SPLC1_S500580.